ELOA (Homo sapiens): relations recorded in Comparative Toxicogenomics Database
Pathway Commons computed the links between genes from records about chemicals. Many just mean that two genes share a chemical or a treatment in the cited papers.

ELOA has its expression controlled by NOG [PMID 27188386].
ELOA has its state changed by OGA.
ELOA is affected by (+)-catechin [PMID 24763279]; 17beta-estradiol [PMID 31614463]; 2,3,7,8-tetrachlorodibenzodioxine [PMID 12377990, 20959002]; 5-fluorouracil [PMID 15205334]; CGP 52608 [PMID 28238834]; FR900359 [PMID 37730182]; Lactic Acid [PMID 30851411]; Selenium [PMID 19244175]; Vitamin E [PMID 19244175]; Zinc deficiency [PMID 18593933]; aflatoxin B1 [PMID 22100608]; aristolochic acid A [PMID 33212167]; caffeine [PMID 35688186]; coumarin [PMID 35688186]; cyclosporin A [PMID 25562108]; dicrotophos [PMID 28302478]; dorsomorphin [PMID 27188386]; doxorubicin [PMID 15205334, 29803840]; enzyme inhibitor [PMID 23301498]; fulvestrant [PMID 31601247]; methotrexate [PMID 24449571]; methyl methanesulfonate [PMID 23649840]; methylmercury chloride [PMID 28001369]; nickel atom [PMID 24768652, 25583101]; potassium dichromate [PMID 23718831].
ELOA is affected by ribonucleotide; silicon dioxide [PMID 25895662]; testosterone enanthate [PMID 17440010]; thimerosal [PMID 27188386]; urethane [PMID 28818685]; valproic acid [PMID 19101580, 23179753, 26272509, 27188386]; versicolorin A [PMID 32106047]; vorinostat [PMID 27188386].
ELOA is in a complex with RORA.